Enpp1 (MGI:MGI:97370)
Organism: Mus musculus
Type: Gene Ontology causal activity model

Annotated activities:
- Enpp1 acts causally upstream of or within bone remodeling [PMID 10024383]
- Enpp1 acts causally upstream of or within negative regulation of ossification [PMID 9662402]
Other statements:
- Enpp1 (located in plasma membrane) [PMID 19474315]